Regulator: BNC1 (basonuclin zinc finger protein 1)
Species: Homo sapiens
Database: CollecTRI2
Regulator class: DNA-binding transcription factor
Content: signed links from curated resources and from text mining of abstracts (ExTRI2); counts in brackets are statements of an increase or a decrease

Activated targets (6):
- AKT1 (AKT serine/threonine kinase 1): ExTRI2; PMID 30010909
- BMP15 (bone morphogenetic protein 15): ExTRI2; PMID 30010909
- GPS1 (G protein pathway suppressor 1): ExTRI2; PMID 37705202
- PAPOLB (poly(A) polymerase beta): ExTRI2 (4 up, 0 down); PMID 33211273
- SYP (synaptophysin): ExTRI2; PMID 27163808
- YBX2 (Y-box binding protein 2): ExTRI2 (5 up, 0 down); PMID 33211273

Repressed targets (2):
- FOSL1 (FOS like 1, AP-1 transcription factor subunit): ExTRI2; PMID 37034732
- PSEN1 (presenilin 1): ExTRI2; PMID 27163808

Targets with no sign in the literature, given a positive sign by the database's default rules (4):
- KLHL10 (kelch like family member 10): ExTRI2; PMID 31065688
- SCARB1 (scavenger receptor class B member 1): ExTRI2; PMID 34372540
- SPATC1 (spermatogenesis and centriole associated 1): ExTRI2; PMID 31065688
- TEX14 (testis expressed 14, intercellular bridge forming factor): ExTRI2; PMID 31065688
